lhx2b (ZFIN:ZDB-GENE-051220-1)
Organism: Danio rerio
Type: Gene Ontology causal activity model

Annotated activities:
- lhx2b acts causally upstream of or within camera-type eye development [mutant phenotype: PMID 16436624]
- lhx2b acts causally upstream of or within optokinetic behavior [mutant phenotype: PMID 17005851]
- lhx2b acts causally upstream of or within brain development [mutant phenotype: PMID 16226737]
- lhx2b acts causally upstream of or within telencephalon development [mutant phenotype: PMID 16614871]
- lhx2b acts causally upstream of or within optomotor response [mutant phenotype: PMID 23238723]
- lhx2b acts causally upstream of or within thalamus development [genetic interaction: PMID 22180728]
- lhx2b acts causally upstream of or within response to light stimulus [mutant phenotype: PMID 23238723]
- lhx2b acts causally upstream of or within retinal ganglion cell axon guidance [mutant phenotype: PMID 9007260]
- lhx2b acts causally upstream of or within axon guidance [mutant phenotype: PMID 16436624]
- lhx2b acts causally upstream of or within optic nerve development [mutant phenotype: PMID 23238723]
- lhx2b acts causally upstream of or within forebrain development [mutant phenotype: PMID 16436624]
- lhx2b acts causally upstream of or within regulation of gene expression [mutant phenotype: PMID 12538521]